Operon: yhhY
Organism: Escherichia coli K-12 MG1655
Source: RegulonDB 14.5
Location: 3581138-3581626, forward strand
Promoter sequences: the transcription start is the capital letter

Genes in order:
1. yhhY (b3441): N-acetyltransferase YhhY

Transcription units:
- yhhY, from promoter yhhYp (sigma70), start -27 from yhhY, sequence caacactttttgcaaaaaaatgcatttgactcgcatttgaaagtcaatgatgttgaaaggGacatttaccccaaagaggac; activated by [2Fe-2S] cluster. Weak evidence.
